Organism: Solanum tuberosum (Potato)

Sub-pathway: glutaryl-CoA from L-lysine
Step 6 of 6: Dihydrolipoamide-residue succinyltransferase component of 2-oxoglutarate dehydrogenase complex, UniProt P81896, EC 2.3.1.61
  N(6)-[(R)-dihydrolipoyl]-L-lysyl-[protein] + succinyl-CoA = N(6)-[(R)-S(8)-succinyldihydrolipoyl]-L-lysyl-[protein] + CoA [RHEA:15213] PMID:10510296
  Cofactors: (R)-lipoate
  Location: Mitochondrion membrane

Pathway: L-lysine degradation via saccharopine pathway (amino-acid degradation) in Solanum tuberosum (Potato).
